Kinetic measurements of one enzymatic reaction
Dictyostelium discoideum: fucosylgalactoside 3-alpha-galactosyltransferase (EC 2.4.1.37), agtA (Q54RP0). Source: Specificity of a soluble UDP-galactose: fucoside alpha1,3-galactosyltransferase that modifies the cytoplasmic glycoprotein Skp1 in Dictyostelium (PMID 15123660).
  forward direction; rate law Michaelis-Menten; pH 7.4, 22 °C; Km(p-Nitrophenyl-alpha-L-fucoside) 0.0037 M, concentration(UDP-D-galactose) 1e-06 to 5e-06 M, Vmax 8.611e-11 M s^-1

Reaction: UDP-D-galactose + p-Nitrophenyl-alpha-L-fucoside <-> UDP + alpha-D-Galactosyl-1,3-alpha-L-fucosyl-1-p-nitrophenyl (SABIO-RK)